Reaction: UWM6 <=> Rabelomycin
KEGG reaction R09341

[Equation]
UWM6 <=> Rabelomycin

[Compounds]
- Rabelomycin (C12402, C19H14O6)
- UWM6 (C18678, C19H18O6)

[Substrate-product pairs]
- Rabelomycin / UWM6 (RC02514)

[Pathways]
- Biosynthesis of type II polyketide products (map01057)
- Biosynthesis of secondary metabolites (map01110)

[Orthologs]
- bifunctional hydroxylase/dehydrase (jadH, K15928)
